MNXR144963: glycine:lipoylprotein oxidoreductase (decarboxylating and acceptor-aminomethylating)

Reaction: CO2 + S Aminomethyldihydrolipoylprotein = glycine + Lipoylprotein
Not balanced or not checked.
Compounds:
- CO2 (MNXM13; chebi:16526), CO2, charge 0, SMILES O=C=O
- S Aminomethyldihydrolipoylprotein (MNXM740461; biggM:alpro), C9H19N2OS2*, charge 0, SMILES [*]NC(=O)CCCCC(S)CCSCN
- glycine (MNXM29; chebi:57305), C2H5NO2, charge 0, SMILES [NH3+]CC(=O)[O-]
- Lipoylprotein (MNXM741253; seedM:cpd12005), C8H14NOS2*, charge 0, SMILES [*]NC(=O)CCCCC1CCSS1
EC numbers: 1.4.4.2 (glycine dehydrogenase (aminomethyl-transferring))

The same reaction in each source database:
- ModelSEED rxn06377 (glycine:lipoylprotein oxidoreductase (decarboxylating and acceptor-aminomethylating); R03425; acceptor-aminomethylating); glycine-cleavage complex (lipoylprotein); glycine:lipoylprotein oxidoreductase (decarboxylating and): Glycine + H+ + Lipoylprotein = CO2 + S-Aminomethyldihydrolipoylprotein
- ModelSEED rxn30384 (glycine-cleavage complex (lipoylprotein), mitochondrial; GCCam; acceptor-aminomethylating); glycine-cleavage complex (lipoylprotein); glycine:lipoylprotein oxidoreductase (decarboxylating and; glycine:lipoylprotein oxidoreductase (decarboxylating and acceptor-aminomethylating)): Glycine + H+ + Lipoylprotein = CO2 + S-Aminomethyldihydrolipoylprotein
